# VHL (von Hippel-Lindau tumor suppressor)

Organism: Homo sapiens
Source: CollecTRI
Content: signed transcription factor to target gene interactions collected from curated and text-mined resources

Activated targets (6):
- AR (androgen receptor): TRRUST; PMID 23961993
- CDH1 (cadherin 1): NTNU curated; PMID 17060462
- CDKN1B (cyclin dependent kinase inhibitor 1B): TRRUST; PMID 10778984
- CDKN1C (cyclin dependent kinase inhibitor 1C): SIGNOR, TRRUST; PMID 15824735
- DAB2 (DAB adaptor protein 2): SIGNOR, TRRUST; PMID 15824735
- SPARC (secreted protein acidic and cysteine rich): SIGNOR, TRRUST; PMID 15824735

Repressed targets (10):
- VEGFA (vascular endothelial growth factor A): TRRUST; PMID 10189987, 10581162, 10804089, 12539169, 12912922, 19801654, 7533661, 8625303, 8855222, 9370235, 9572397, 9689663
- CXCR4 (C-X-C motif chemokine receptor 4): TRRUST; PMID 13679920
- IGF1R (insulin like growth factor 1 receptor): TRRUST; PMID 17486080, 19509240
- HIF1A (hypoxia inducible factor 1 subunit alpha): TRRUST; PMID 11727931, 11987242, 19238077
- ZEB2 (zinc finger E-box binding homeobox 2): NTNU curated; PMID 17060462
- TFRC (transferrin receptor): TRRUST; PMID 15985433
- KLF10 (KLF transcription factor 10): SIGNOR, TRRUST; PMID 18359287
- ANGPT2 (angiopoietin 2): TRRUST; PMID 12434420
- SNAI1 (snail family transcriptional repressor 1): NTNU curated; PMID 17060462
- NMU (neuromedin U): TRRUST; PMID 21791076

Targets with no sign in the literature, counted as activated by default (8):
- CA12 (carbonic anhydrase 12): TRRUST; PMID 9770531
- CA9 (carbonic anhydrase 9): TRRUST; PMID 15754010
- CCND1 (cyclin D1): TRRUST; PMID 19238077
- CENPX (centromere protein X): TRRUST; PMID 11278694
- COL4A2 (collagen type IV alpha 2 chain): TRRUST; PMID 17700531
- PDGFB (platelet derived growth factor subunit B): NTNU curated; PMID 11967988
- TCF4 (transcription factor 4): TRRUST; PMID 16407833
- TP53 (tumor protein p53): TRRUST; PMID 22071692
